Reaction catalysed:
- all-trans-zeaxanthin + O2 = (3R)-11-cis-3-hydroxyretinal + (3R)-all-trans-3-hydroxyretinal
Rhea reactions: all-trans-zeaxanthin + O2 = (3R)-11-cis-3-hydroxyretinal + (3R)-all-trans-3-hydroxyretinal (RHEA:33931)
Cofactors recorded on its proteins: Fe(2+) (2)
Pathways recorded on its proteins:
- Cofactor metabolism (1)
- Cofactor metabolism; retinol metabolism (1)

Swiss-Prot proteins (2 in 2 organisms):
- Drosophila melanogaster (Fruit fly): ninaB (Q9VFS2)
- Galleria mellonella (Greater wax moth): ninaB (A8Y9I2)

This is EC 1.13.11.65, carotenoid isomerooxygenase.
Class: Oxidoreductases (EC 1.-.-.-) > Acting on single donors with incorporation of molecular oxygen (oxygenases). The oxygen incorporated need not be derived from O2 (EC 1.13.-.-) > With incorporation of two atoms of oxygen (EC 1.13.11.-)
Comments:
- The enzyme, characterized from the moth Galleria mellonella and the fruit fly Drosophila melanogaster, is involved in the synthesis of retinal from dietary caroteoids in insects.
- The enzyme accepts different all-trans carotenoids, including beta-carotene, alpha-carotene and lutein, and catalyzes the symmetrical cleavage of the carotenoid and the simultaneous isomerization of only one of the products to a cis configuration.
- When the substrate is hydroxylated only in one side (as in cryptoxanthin), the enzyme preferentially isomerizes the hydroxylated part of the molecule.
- Formerly EC 1.14.13.164.
